Granulosa cell damage
Key event 2369, AOP-Wiki

Level of organisation: Cellular

Part of:
- Emerging OPFRS reproductive outcome pathway (AOP 595, as key event)